V2-8: pathway-derived functional interactions
Reactome functional interaction network. Organism: Homo sapiens.

V2-8 acts on [catalysis, same complex, shared input] VAV1, VAV2, VAV3.
V2-8 acts on [catalysis] BTK, C2, C4A, C4B, GAB2, GRAP2, GRB2, ITK, LAT, LAT2, LCP2, PRKCQ, RAC1, SHC1, SOS1, TEC.
V2-8 acts on and is acted on by [activation, catalysis, same complex, shared input] C1QA, C1QB, C1QC.
V2-8 acts on and is acted on by [catalysis, same complex, shared input] CD247, CD3G, FCGR1A, FCGR2A, FCGR3A, IGHG1, IGHG2, IGHG3, IGHG4, IGHV, IGHV1-2, IGHV1-46, IGHV1-69, IGHV2-5, IGHV2-70, IGHV3-11, IGHV3-13, IGHV3-23, IGHV3-30, IGHV3-33, IGHV3-48, IGHV3-53, IGHV3-7, IGHV3-9, IGHV4-34, IGHV4-39, IGHV4-59, IGHV7-81, IGLC1, IGLC2, IGLC3, IGLC6, IGLC7, PLCG1, PLCG2, SYK.
V2-8 acts on and is acted on by [catalysis, shared input] IGKC, IGKV1-12, IGKV1-16, IGKV1-17, IGKV1-33, IGKV1-39, IGKV1-5, IGKV1D-12, IGKV1D-16, IGKV2-29, IGKV2-30, IGKV2D-28, IGKV2D-30, IGKV2D-40, IGKV3-11, IGKV3-15, IGKV3-20, IGKV3D-20, IGKV4-1, IGKV5-2, IGLV, IGLV1-40, IGLV1-44, IGLV1-47, IGLV1-51, IGLV2-11, IGLV2-14, IGLV2-23, IGLV2-8, IGLV3-1, IGLV3-19, IGLV3-21, IGLV3-25, IGLV3-27, IGLV6-57, IGLV7-43, V1-11, V1-13, V1-16, V1-20, V1-3, V1-5, V1-7, V1-9, V2-11, V2-15, V2-17, V2-19, V3-2, V3-3, V3-4, V4-1, V4-2, V4-6, V5-1, V5-4, V5-6.
V2-8 is acted on by [activation] CRP.
V2-8 is acted on by [catalysis, same complex] LYN.
V2-8 is acted on by [catalysis] FGR, FYN, HCK, SRC, YES1.
V2-8 is functionally linked, without direction, to [same complex, shared input] CRK, DOCK1, ELMO1, ELMO2, FCAMR, FCER1A, FCER1G, FCGR2B, MS4A2, PIK3CA, PIK3CB, PIK3R1, PIK3R2, SERPING1.
V2-8 is functionally linked, without direction, to [same complex] AMBP, C1R, C1S, IGHA1, IGHA2, IGHE, JCHAIN.
V2-8 is functionally linked, without direction, to [shared input] ACTR2, ACTR3, ARPC1A, ARPC1B, ARPC2, ARPC3, ARPC4, ARPC5, MYH2, MYO1C.